GntR regulon
Corynebacterium aurimucosum ATCC 700975, RegPrecise 3

Biological process: Gluconate utilization
Effector: Gluconate
Regulator family: GntR/Others
Regulator locus tag: cauri_2110
Regulog: GntR - Corynebacteriaceae
Regulator type: Transcription factor
Regulation mode: repressor, activator
Size: 1 genes in 1 operons
Method: comparative genomics reconstruction; positions are relative to the first gene's start codon

Regulated operons:
- gntK. Site: GATGGTAACACCATG at -291 (score 3.6). Genes: gntK (cauri_0619): Gluconokinase (EC 2.7.1.12).
